Reaction: D-erythrose 4-phosphate (MNXM258) = phosphoenolpyruvate (MNXM73)
Not balanced or not checked.
Compounds:
- D-erythrose 4-phosphate (MNXM258; chebi:16897), C4H7O7P, charge -2, SMILES O=C[C@H](O)[C@H](O)COP(=O)([O-])[O-]
- phosphoenolpyruvate (MNXM73; chebi:58702), C3H2O6P, charge -3, SMILES C=C(OP(=O)([O-])[O-])C(=O)[O-]

The same reaction in each source database:
- ModelSEED: Phosphoenolpyruvate = D-Erythrose4-phosphate

Names: RXN-9027.c

Source identifiers: ModelSEED rxn28416
MetaNetX MNXR178280
